Participants:
- sn-glycero-3-phosphoethanolamine [2-ammonioethyl (2R)-2,3-dihydroxypropyl phosphate zwitterion]: CHEBI:143890; formula C5H14NO6P, charge 0; SMILES [NH3+]CCOP(=O)([O-])OC[C@H](O)CO
- (9Z)-octadecenoyl-CoA [oleoyl-CoA(4−)]: CHEBI:57387; formula C39H64N7O17P3S, charge -4; SMILES CCCCCCCC/C=C\CCCCCCCC(=O)SCCNC(=O)CCNC(=O)[C@H](O)C(C)(C)COP(=O)([O-])OP(=O)([O-])OC[C@H]1O[C@@H](n2cnc3c(N)ncnc32)[C@H](O)[C@@H]1OP(=O)([O-])[O-]
- (9Z-octadecenoyl)-sn-glycero-3-phosphoethanolamine [oleoyl-sn-glycero-3-phosphoethanolamine zwitterion]: CHEBI:145434; formula C23H46NO7P, charge 0; SMILES *OC[C@H](COP(=O)([O-])OCC[NH3+])O*
- CoA [coenzyme A(4−)]: CHEBI:57287; formula C21H32N7O16P3S, charge -4; SMILES CC(C)(COP(=O)([O-])OP(=O)([O-])OC[C@H]1O[C@@H](n2cnc3c(N)ncnc32)[C@H](O)[C@@H]1OP(=O)([O-])[O-])[C@@H](O)C(=O)NCCC(=O)NCCS
Reaction SMILES (left to right): [NH3+]CCOP(=O)([O-])OC[C@H](O)CO.CCCCCCCC/C=C\CCCCCCCC(=O)SCCNC(=O)CCNC(=O)[C@H](O)C(C)(C)COP(=O)([O-])OP(=O)([O-])OC[C@H]1O[C@@H](N2C=NC3=C2N=CN=C3N)[C@H](O)[C@@H]1OP(=O)([O-])[O-]>>*OC[C@]([H])(COP(=O)([O-])OCC[NH3+])O*.CC(C)(COP(=O)([O-])OP(=O)([O-])OC[C@H]1O[C@@H](N2C=NC3=C2N=CN=C3N)[C@H](O)[C@@H]1OP(=O)([O-])[O-])[C@@H](O)C(=O)NCCC(=O)NCCS
Status: approved, chemically balanced.

Enzymes curated in Swiss-Prot (2 proteins, 2 organisms):
- Saccharomyces cerevisiae (strain ATCC 204508 / S288c) (Baker's yeast): GPC1, Glycerophosphocholine acyltransferase 1 (P48236; physiological direction left-to-right; experimental; PMID:27758859)
- Schizosaccharomyces pombe (strain 972 / ATCC 24843) (Fission yeast): gpc1, Glycerophosphocholine acyltransferase 1 (O94673; by similarity)

Literature: PMID:27758859

These participants make up RHEA:62104: sn-glycero-3-phosphoethanolamine + (9Z)-octadecenoyl-CoA = (9Z-octadecenoyl)-sn-glycero-3-phosphoethanolamine + CoA
Specific form of: sn-glycero-3-phosphoethanolamine + an acyl-CoA = a monoacyl-sn-glycero-3-phosphoethanolamine + CoA (RHEA:62108)
